MNXR130715: urocortisone:NADP+ oxidoreductase (B-specific)

Reaction: 4,5beta-dihydrocortisone (MNXM1108060) + H(+) (MNXM1) + NADPH (MNXM738702) = NADP(+) (MNXM5) + Urocortisone (MNXM735695)
Mass and charge balanced.
Compounds:
- 4,5beta-dihydrocortisone (MNXM1108060; chebi:18093), C21H30O5, charge 0, SMILES C[C@]12CCC(=O)C[C@H]1CC[C@@H]1[C@@H]2C(=O)C[C@@]2(C)[C@H]1CC[C@]2(O)C(=O)CO
- H(+) (MNXM1; mnx:PROTON), H, charge 1, SMILES [H+]
- NADPH (MNXM738702; chebi:57783), C21H26N7O17P3, charge -4, SMILES NC(=O)C1=CN([C@@H]2O[C@H](COP(=O)([O-])OP(=O)([O-])OC[C@H]3O[C@@H](N4C=NC5=C4N=CN=C5N)[C@H](OP(=O)([O-])[O-])[C@@H]3O)[C@@H](O)[C@H]2O)C=CC1
- NADP(+) (MNXM5; chebi:58349), C21H25N7O17P3, charge -3, SMILES NC(=O)C1=CC=C[N+]([C@@H]2O[C@H](COP(=O)([O-])OP(=O)([O-])OC[C@H]3O[C@@H](N4C=NC5=C4N=CN=C5N)[C@H](OP(=O)([O-])[O-])[C@@H]3O)[C@@H](O)[C@H]2O)=C1
- Urocortisone (MNXM735695; chebi:9901), C21H32O5, charge 0, SMILES C[C@]12CC[C@@H](O)C[C@H]1CC[C@@H]1[C@@H]2C(=O)C[C@@]2(C)[C@H]1CC[C@]2(O)C(=O)CO
EC numbers: 1.1.1.209 (3(or 17)alpha-hydroxysteroid dehydrogenase); 1.1.1.213 (3alpha-hydroxysteroid dehydrogenase (Re-specific)); 1.1.1.50 (3alpha-hydroxysteroid 3-dehydrogenase (Si-specific))

The same reaction in each source database:
- KEGG R04830 (urocortisone:NADP+ oxidoreductase (B-specific)): Tetrahydrocortisone + NADP+ <=> 17alpha,21-Dihydroxy-5beta-pregnane-3,11,20-trione + NADPH + H+
- SABIO-RK 11519: H+ + NADPH + 17alpha,21-Dihydroxy-5beta-pregnane-3,11,20-trione = NADP+ + Tetrahydrocortisone
- SABIO-RK 11696: NADP+ + Tetrahydrocortisone = H+ + NADPH + Dihydrocortisone
- ModelSEED rxn03300 (Urocortisone:NADP+ oxidoreductase (B-specific); R04830): NADPH + H+ + 4,5beta-Dihydrocortisone = NADP + Urocortisone
